MNXR185349: N-acetylglucosaminyl-proteoglycan 4-beta-glucuronosyltransferase

Reaction: UDP (MNXM1102128) = UDP-alpha-D-glucuronate (MNXM1104890) + 3-O-(N-acetyl-alpha-D-glucosaminyl-(1->4)-beta-D-glucuronosyl-(1->3)-beta-D-galactosyl-(1->3)-beta-D-galactosyl-(1->4)-beta-D-xylosyl)-L-serine residue (MNXM730637)
Not balanced or not checked.
Compounds:
- UDP (MNXM1102128; chebi:58223), C9H11N2O12P2, charge -3, SMILES O=C1C=CN([C@@H]2O[C@H](COP(=O)([O-])OP(=O)([O-])[O-])[C@@H](O)[C@H]2O)C(=O)N1
- UDP-alpha-D-glucuronate (MNXM1104890; chebi:58052), C15H19N2O18P2, charge -3, SMILES O=C1C=CN([C@@H]2O[C@H](COP(=O)([O-])OP(=O)([O-])O[C@H]3O[C@H](C(=O)[O-])[C@@H](O)[C@H](O)[C@H]3O)[C@@H](O)[C@H]2O)C(=O)N1
- 3-O-(N-acetyl-alpha-D-glucosaminyl-(1->4)-beta-D-glucuronosyl-(1->3)-beta-D-galactosyl-(1->3)-beta-D-galactosyl-(1->4)-beta-D-xylosyl)-L-serine residue (MNXM730637; chebi:132104), C34H53N2O27*2, charge -1, SMILES [*]N[C@@H](CO[C@@H]1OC[C@@H](O[C@@H]2O[C@H](CO)[C@H](O)[C@H](O[C@@H]3O[C@H](CO)[C@H](O)[C@H](O[C@@H]4O[C@H](C(=O)[O-])[C@@H](O[C@H]5O[C@H](CO)[C@@H](O)[C@H](O)[C@H]5NC(C)=O)[C@H](O)[C@H]4O)[C@H]3O)[C@H]2O)[C@H](O)[C@H]1O)C([*])=O
EC numbers: 2.4.1.225 (N-acetylglucosaminyl-proteoglycan 4-beta-glucuronosyltransferase)

The same reaction in each source database:
- ModelSEED rxn43750: UDPglucuronate + GlcNAc-GlcA-Gal-Gal-Xyl-Protein = UDP + H+
